L-lysine biosynthesis via DAP pathway in Microcystis aeruginosa (strain NIES-843 / IAM M-2473)

Class: Amino-acid biosynthesis

Sub-pathway: (S)-tetrahydrodipicolinate from L-aspartate
Step 3 of 4: 4-hydroxy-tetrahydrodipicolinate synthase, gene dapA (MAE_62680), UniProt B0JL91, EC 4.3.3.7
  L-aspartate 4-semialdehyde + pyruvate = (2S,4S)-4-hydroxy-2,3,4,5-tetrahydrodipicolinate + H2O + H(+) [RHEA:34171]
  Location: Cytoplasm
  Function: Catalyzes the condensation of (S)-aspartate-beta-semialdehyde [(S)-ASA] and pyruvate to 4-hydroxy-tetrahydrodipicolinate (HTPA).
  Evidence for the pathway: by sequence model

Sub-pathway: LL-2,6-diaminopimelate from (S)-tetrahydrodipicolinate (aminotransferase route)
Step 1 of 1: LL-diaminopimelate aminotransferase, gene dapL (MAE_46460), UniProt B0JUM0, EC 2.6.1.83
  (2S,6S)-2,6-diaminopimelate + 2-oxoglutarate = (S)-2,3,4,5-tetrahydrodipicolinate + L-glutamate + H2O + H(+) [RHEA:23988]
  Cofactors: pyridoxal 5'-phosphate
  Evidence for the pathway: by sequence model

Sub-pathway: DL-2,6-diaminopimelate from LL-2,6-diaminopimelate
Step 1 of 1: Diaminopimelate epimerase, gene dapF (MAE_59440), UniProt B0JJ58, EC 5.1.1.7
  (2S,6S)-2,6-diaminopimelate = meso-2,6-diaminopimelate [RHEA:15393]
  Location: Cytoplasm
  Function: Catalyzes the stereoinversion of LL-2,6-diaminopimelate (L,L-DAP) to meso-diaminopimelate (meso-DAP), a precursor of L-lysine and an essential component of the bacterial peptidoglycan.
  Evidence for the pathway: by sequence model
